MNXR120362: reaction in the MetaNetX namespace

Reaction: 2,4,6-trihydroxycinnamoyl-CoA (MNXM147710) = CoA (MNXM727276) + esculetin (MNXM8593)
Mass and charge balanced.

The same reaction in each source database:
- MetaCyc RXN-16763: 2,4,6-trihydroxycinnamoyl-CoA => esculetin + coenzyme A
- ModelSEED rxn47806: 2,4,6-trihydroxycinnamoyl-CoA = CoA + Esculetin
